ModelSEED model template for microbial. Each reaction is followed by the functional roles that bring it into a model.

ATP + 2'-Deoxy-5-hydroxymethylcytidine-5'-diphosphate <=> ADP + 2'-Deoxy-5-hydroxymethylcytidine-5'-triphosphate (rxn00107; conditional)
  requires: nucleoside-diphosphate kinase (EC 2.7.4.6)
ADP + 2'-Deoxy-5-hydroxymethylcytidine-5'-diphosphate <=> ATP + 5-Hydroxymethyldeoxycytidylate (rxn00108; conditional)
H2O + 5-10-Methylenetetrahydrofolate + dCMP <=> Tetrahydrofolate + 5-Hydroxymethyldeoxycytidylate (rxn01223; conditional)
  requires: Deoxycytidylate 5-hydroxymethyltransferase (EC 2.1.2.8)
H2O + UDP => Phosphate + H+ + UMP (rxn00116; conditional)
ATP + UMP <=> ADP + UDP (rxn00119; conditional)
  requires: Uridylate kinase (EC 2.7.4.-)
ATP + UDP <=> ADP + UTP (rxn00117; conditional)
  requires: Nucleoside diphosphate kinase (EC 2.7.4.6) OR nucleoside-diphosphate kinase (EC 2.7.4.6)
H2O + UTP => Phosphate + UDP + H+ (rxn00120; conditional)
H2O + CMP <=> ribose-5-phosphate + Cytosine (rxn00362; conditional)
H2O + H+ + Cytosine => NH3 + Uracil (rxn00717; conditional)
  requires: Cytosine deaminase (EC 3.5.4.1)
Uracil + ribose-5-phosphate => H2O + Pseudouridine 5'-phosphate (rxn00776; conditional)
  requires: (tRNA pseudouridine synthase B (EC 4.2.1.70) AND tRNA pseudouridine synthase A (EC 4.2.1.70)) OR (Ribosomal large subunit pseudouridine synthase D (EC 4.2.1.70) AND Ribosomal large subunit pseudouridine synthase C (EC 4.2.1.70) AND Ribosomal large subunit pseudouridine synthase E (EC 5.4.99.-) AND Ribosomal large subunit pseudouridine synthase B (EC 4.2.1.70) AND Ribosomal large subunit pseudouridine synthase A (EC 4.2.1.70) AND Ribosomal small subunit pseudouridine synthase A (EC 4.2.1.70))
ATP + Pseudouridine <=> ADP + H+ + Pseudouridine 5'-phosphate (rxn02375; conditional)
Uracil + alpha-D-Ribose 5-phosphate <=> H2O + Pseudouridine 5'-phosphate (rxn15113; gapfilling)
H2O + CMP => Phosphate + Cytidine (rxn00363; conditional)
  requires: 5'-nucleotidase (EC 3.1.3.5)
ATP + Cytidine <=> ADP + CMP + H+ (rxn00365; conditional)
  requires: Uridine kinase (EC 2.7.1.48) [C1] OR Uridine kinase (EC 2.7.1.48)
ATP + CMP <=> ADP + CDP (rxn00364; conditional)
  requires: Cytidylate kinase (EC 2.7.4.14)
H2O + CDP => Phosphate + CMP + H+ (rxn00366; conditional)
H2O + 2 ATP + L-Glutamine + H2CO3 => 2 ADP + Phosphate + L-Glutamate + 2 H+ + Carbamoylphosphate (rxn00414; conditional)
  requires: Carbamoyl-phosphate synthase large chain (EC 6.3.5.5) AND Carbamoyl-phosphate synthase small chain (EC 6.3.5.5)
L-Aspartate + Carbamoylphosphate => Phosphate + H+ + N-Carbamoyl-L-aspartate (rxn01018; conditional)
  requires: Aspartate carbamoyltransferase (EC 2.1.3.2) OR Aspartate carbamoyltransferase regulatory chain (PyrI)
H2O + S-Dihydroorotate <=> H+ + N-Carbamoyl-L-aspartate (rxn01465; conditional)
  requires: Dihydroorotase (EC 3.5.2.3)
H+ + Orotidylic acid => CO2 + UMP (rxn00710; conditional)
  requires: Orotidine 5'-phosphate decarboxylase (EC 4.1.1.23) OR orotidine-5'-phosphate decarboxylase (EC 4.1.1.23)
H2O + UMP => Phosphate + Uridine (rxn00708; conditional)
  requires: 5'-nucleotidase (EC 3.1.3.5)
ATP + Uridine <=> ADP + H+ + UMP (rxn00709; conditional)
  requires: Uridine kinase (EC 2.7.1.48) [C1] OR Uridine kinase (EC 2.7.1.48)
Uracil + PRPP => PPi + UMP (rxn00711; conditional)
  requires: Pyrimidine operon regulatory protein PyrR AND Uracil phosphoribosyltransferase (EC 2.4.2.9)
O2 + Uracil + FMNH2 => FMN + (Z)-3-Ureidoacrylate peracid (rxn16776; conditional)
H2O + (Z)-3-Ureidoacrylate peracid <=> H+ + Carbamate + (Z)-3-Peroxyaminoacrylate (rxn16794; conditional)
Aminoacrylate => (Z)-3-Peroxyaminoacrylate (rxn16828; gapfilling)
H2O + UppppU => UTP + 2 H+ + UMP (rxn00714; conditional)
  requires: Bis(5'-nucleosyl)-tetraphosphatase (asymmetrical) (EC 3.6.1.17)
UTP + Cytidine <=> UDP + CMP + H+ (rxn00368; conditional)
  requires: Uridine kinase (EC 2.7.1.48) [C1] OR Uridine kinase (EC 2.7.1.48)
NAD + Hydrouracil <=> NADH + H+ + Uracil (rxn00719; conditional)
NADP + Hydrouracil <=> NADPH + H+ + Uracil (rxn00720; conditional)
  requires: Dihydropyrimidine dehydrogenase [NADP+] (EC 1.3.1.2)
Phosphate + Uridine <=> Uracil + Ribose 1-phosphate (rxn01366; conditional)
  requires: Pyrimidine-nucleoside phosphorylase (EC 2.4.2.2) OR Uridine phosphorylase (EC 2.4.2.3)
Phosphate + Cytidine <=> Cytosine + Ribose 1-phosphate (rxn01648; conditional)
  requires: Pyrimidine-nucleoside phosphorylase (EC 2.4.2.2)
H2O + CMP <=> Cytosine + alpha-D-Ribose 5-phosphate (rxn15049; gapfilling)
H2O + Cytidine <=> D-Ribose + Cytosine (rxn01541; conditional)
H2O + Cytidine <=> Cytosine + beta-D-Ribofuranose (rxn15306; gapfilling)
H2O + H+ + 5-Methylcytosine => NH3 + Thymine (rxn01025; conditional)
  requires: Cytosine deaminase (EC 3.5.4.1)
NAD + Dihydrothymine <=> NADH + H+ + Thymine (rxn01027; conditional)
NADP + Dihydrothymine <=> NADPH + H+ + Thymine (rxn01028; conditional)
  requires: Dihydropyrimidine dehydrogenase [NADP+] (EC 1.3.1.2)
Phosphate + Thymidine <=> Thymine + deoxyribose-1-phosphate (rxn01146; conditional)
  requires: Thymidine phosphorylase (EC 2.4.2.4)
Phosphate + Deoxyuridine <=> Uracil + deoxyribose-1-phosphate (rxn01799; conditional)
  requires: Purine nucleoside phosphorylase (EC 2.4.2.1) OR Pyrimidine-nucleoside phosphorylase (EC 2.4.2.2) OR purine-nucleoside phosphorylase (EC 2.4.2.1)
O2 + S-Dihydroorotate => H2O2 + Orotate (rxn01360; conditional)
  requires: dihydroorotate dehydrogenase (fumarate) (EC 1.3.98.1)
NAD + S-Dihydroorotate <=> NADH + H+ + Orotate (rxn01361; conditional)
PRPP + Orotate => PPi + Orotidylic acid (rxn01362; conditional)
  requires: Orotate phosphoribosyltransferase (EC 2.4.2.10)
H2O + Hydrouracil => H+ + 3-Ureidopropanoate (rxn01626; conditional)
  requires: Dihydropyrimidinase (EC 3.5.2.2)
H2O + 2 H+ + 3-Ureidopropanoate => CO2 + NH3 + beta-Alanine (rxn00654; conditional)
  requires: Beta-ureidopropionase (EC 3.5.1.6)
H2O + Dihydrothymine => H+ + 3-Ureidoisobutyrate (rxn02190; conditional)
  requires: Dihydropyrimidinase (EC 3.5.2.2)
H2O + 2 H+ + 3-Ureidoisobutyrate => CO2 + NH3 + 3-Aminoisobutanoate (rxn03188; conditional)
  requires: Beta-ureidopropionase (EC 3.5.1.6)
H2O + 2',3'-Cyclic UMP => H+ + 3'-UMP (rxn02522; conditional)
  requires: 2',3'-cyclic-nucleotide 2'-phosphodiesterase (EC 3.1.4.16)
H2O + 3'-UMP => Phosphate + Uridine (rxn01367; conditional)
UTP + Uridine <=> UDP + H+ + UMP (rxn00712; conditional)
  requires: Uridine kinase (EC 2.7.1.48) [C1]
GTP + Uridine <=> GDP + H+ + UMP (rxn00713; conditional)
  requires: Uridine kinase (EC 2.7.1.48) [C1] OR Uridine kinase (EC 2.7.1.48)
ITP + Uridine <=> H+ + IDP + UMP (rxn00715; conditional)
  requires: Uridine kinase (EC 2.7.1.48) [C1] OR Uridine kinase (EC 2.7.1.48)
ITP + Cytidine <=> CMP + H+ + IDP (rxn00707; conditional)
  requires: Cytidylate kinase (EC 2.7.4.14)
H2O + 2',3'-Cyclic CMP => H+ + 3'-CMP (rxn02762; conditional)
  requires: 2',3'-cyclic-nucleotide 2'-phosphodiesterase (EC 3.1.4.16)
H2O + 3'-CMP => Phosphate + Cytidine (rxn01704; conditional)
GTP + Cytidine <=> GDP + CMP + H+ (rxn00369; conditional)
  requires: Uridine kinase (EC 2.7.1.48) [C1] OR Uridine kinase (EC 2.7.1.48)
H2O + Malonylurea <=> Malonuric acid (rxn06105; conditional)
H2O + Malonuric acid <=> H+ + Urea + Malonate (rxn07445; conditional)
2 H2O + 5-Methylbarbiturate <=> 2 H+ + Urea + Methylmalonate (rxn11578; conditional)
Fumarate + S-Dihydroorotate <=> Succinate + Orotate (rxn13251; gapfilling)
S-Dihydroorotate + Chinone <=> Orotate + Quinol (rxn14299; conditional)
NADP + Hydracrylic acid <=> NADPH + H+ + 3-Oxopropanoate (rxn16149; conditional)
  requires: 3-hydroxypropionate dehydrogenase (NADP+) (EC 1.1.1.298)
H2O + H+ + Aminoacrylate => NH3 + 3-Oxopropanoate (rxn16829; conditional)
H2O + CTP <=> PPi + CMP + H+ (rxn00367; conditional)
H2O + CTP + H+ => NH3 + UTP (rxn00407; conditional)
  requires: Deoxycytidine triphosphate deaminase (EC 3.5.4.13)
ATP + NH3 + UTP <=> ADP + Phosphate + CTP + 2 H+ (rxn00410; conditional)
  requires: CTP synthase (EC 6.3.4.2)
H2O + CTP => Phosphate + H+ + CDP (rxn00408; conditional)
ATP + CDP <=> ADP + CTP (rxn00409; conditional)
  requires: Nucleoside diphosphate kinase (EC 2.7.4.6) OR nucleoside-diphosphate kinase (EC 2.7.4.6)
CTP + trdrd => H2O + dCTP + trdox (rxn05235; conditional)
  requires: Ribonucleotide reductase of class III (anaerobic), large subunit (EC 1.17.4.2) OR ribonucleoside-triphosphate reductase (EC 1.17.4.2)
H2O + dCTP => PPi + H+ + dCMP (rxn01222; conditional)
H2O + H+ + dCMP => NH3 + dUMP (rxn01217; conditional)
  requires: dCMP deaminase (EC 3.5.4.12)
ATP + dUMP <=> ADP + dUDP (rxn01517; conditional)
  requires: Uridylate kinase (EC 2.7.4.-) OR dTMP kinase (EC 2.7.4.9)
ATP + dUDP <=> ADP + dUTP (rxn01678; conditional)
  requires: Nucleoside diphosphate kinase (EC 2.7.4.6) OR nucleoside-diphosphate kinase (EC 2.7.4.6)
H2O + dUTP => PPi + H+ + dUMP (rxn01519; conditional)
  requires: Deoxyuridine 5'-triphosphate nucleotidohydrolase (EC 3.6.1.23)
5-10-Methylenetetrahydrofolate + dUMP => dTMP + Dihydrofolate (rxn01520; conditional)
  requires: Thymidylate synthase (EC 2.1.1.45)
H2O + dTMP => Phosphate + Thymidine (rxn01145; conditional)
  requires: 5'-nucleotidase (EC 3.1.3.5)
ATP + Thymidine <=> ADP + H+ + dTMP (rxn01143; conditional)
  requires: Thymidine kinase (EC 2.7.1.21)
ATP + dTMP <=> ADP + dTDP (rxn01513; conditional)
  requires: Thymidylate kinase (EC 2.7.4.9) OR dTMP kinase (EC 2.7.4.9)
H2O + dTDP => Phosphate + H+ + dTMP (rxn01511; conditional)
H2O + ATP + L-Glutamine + UTP => ADP + Phosphate + L-Glutamate + CTP + 2 H+ (rxn00412; conditional)
  requires: CTP synthase (EC 6.3.4.2)
H2O + UTP => PPi + H+ + UMP (rxn00463; conditional)
dATP + Uridine <=> H+ + UMP + dADP (rxn01129; conditional)
  requires: Uridine kinase (EC 2.7.1.48) [C1]
dATP + Cytidine <=> CMP + H+ + dADP (rxn01128; conditional)
  requires: Uridine kinase (EC 2.7.1.48) [C1]
H2O + Uridine <=> Uracil + D-Ribose (rxn00797; conditional)
H2O + dCMP => Phosphate + Deoxycytidine (rxn01218; conditional)
  requires: 5'-nucleotidase (EC 3.1.3.5)
ATP + Deoxycytidine <=> ADP + H+ + dCMP (rxn01220; conditional)
  requires: Deoxycytidine kinase (EC 2.7.1.74)
ATP + dCMP <=> ADP + dCDP (rxn01219; conditional)
  requires: Cytidylate kinase (EC 2.7.4.14)
H2O + dCDP => Phosphate + H+ + dCMP (rxn01221; conditional)
H2O + H+ + Cytidine => NH3 + Uridine (rxn01368; conditional)
  requires: Cytidine deaminase (EC 3.5.4.5)
dGTP + Uridine <=> H+ + UMP + dGDP (rxn01370; conditional)
  requires: Uridine kinase (EC 2.7.1.48) [C1]
dGTP + Cytidine <=> CMP + H+ + dGDP (rxn01510; conditional)
  requires: Uridine kinase (EC 2.7.1.48) [C1]
ATP + dTDP <=> ADP + TTP (rxn01512; conditional)
  requires: Nucleoside diphosphate kinase (EC 2.7.4.6) OR nucleoside-diphosphate kinase (EC 2.7.4.6)
H2O + TTP => Phosphate + H+ + dTDP (rxn01514; conditional)
TTP + Cytidine <=> CMP + H+ + dTDP (rxn01515; conditional)
  requires: Uridine kinase (EC 2.7.1.48) [C1]
Uridine + TTP <=> H+ + UMP + dTDP (rxn01516; conditional)
  requires: Uridine kinase (EC 2.7.1.48) [C1]
Uridine + dCTP <=> H+ + UMP + dCDP (rxn01674; conditional)
  requires: Uridine kinase (EC 2.7.1.48) [C1]
ATP + dCDP <=> ADP + dCTP (rxn01673; conditional)
  requires: Nucleoside diphosphate kinase (EC 2.7.4.6) OR nucleoside-diphosphate kinase (EC 2.7.4.6)
H2O + H+ + dCTP => NH3 + dUTP (rxn01672; conditional)
  requires: Deoxycytidine triphosphate deaminase (EC 3.5.4.13)
H2O + dUTP => Phosphate + H+ + dUDP (rxn01677; conditional)
UDP + trdrd => H2O + dUDP + trdox (rxn06075; conditional)
  requires: Ribonucleotide reductase of class Ia (aerobic), beta subunit (EC 1.17.4.1) OR (Ribonucleotide reductase of class Ib (aerobic), beta subunit (EC 1.17.4.1) AND Ribonucleotide reduction protein NrdI AND Ribonucleotide reductase of class Ib (aerobic), alpha subunit (EC 1.17.4.1)) OR Ribonucleotide reductase of class Ia (aerobic), alpha subunit (EC 1.17.4.1)
UTP + trdrd => H2O + dUTP + trdox (rxn05236; conditional)
  requires: Ribonucleotide reductase of class III (anaerobic), large subunit (EC 1.17.4.2) OR ribonucleoside-triphosphate reductase (EC 1.17.4.2)
Uridine + dUTP <=> H+ + UMP + dUDP (rxn01679; conditional)
  requires: Uridine kinase (EC 2.7.1.48) [C1]
ATP + Deoxyuridine <=> ADP + H+ + dUMP (rxn01518; conditional)
  requires: Thymidine kinase (EC 2.7.1.21)
H2O + dUMP => Phosphate + Deoxyuridine (rxn01521; conditional)
  requires: 5'-nucleotidase (EC 3.1.3.5) OR 5-nucleotidase SurE (EC 3.1.3.5)
dCTP + Cytidine <=> CMP + H+ + dCDP (rxn01705; conditional)
  requires: Uridine kinase (EC 2.7.1.48) [C1]
CDP + trdrd => H2O + dCDP + trdox (rxn06076; conditional)
  requires: Ribonucleotide reductase of class Ia (aerobic), beta subunit (EC 1.17.4.1) OR (Ribonucleotide reductase of class Ib (aerobic), beta subunit (EC 1.17.4.1) AND Ribonucleotide reduction protein NrdI AND Ribonucleotide reductase of class Ib (aerobic), alpha subunit (EC 1.17.4.1)) OR Ribonucleotide reductase of class Ia (aerobic), alpha subunit (EC 1.17.4.1)
dUTP + Cytidine <=> CMP + H+ + dUDP (rxn01706; conditional)
  requires: Uridine kinase (EC 2.7.1.48) [C1]
H2O + H+ + Deoxycytidine => NH3 + Deoxyuridine (rxn01800; conditional)
  requires: Cytidine deaminase (EC 3.5.4.5)
5-10-Methylenetetrahydrofolate + dUMP + FADH2 <=> FAD + Tetrahydrofolate + dTMP (rxn04464; conditional)
  requires: Thymidylate synthase (FAD) (EC 2.1.1.148)
2 H2O + dCTP <=> PPi + NH3 + dUMP (rxn05059; conditional)
NADPH + H+ + 5-10-Methylenetetrahydrofolate + dUMP => NADP + Tetrahydrofolate + dTMP (rxn37797; gapfilling)
NADPH + H+ + trdox <=> NADP + trdrd (rxn05289; conditional)
  requires: Thioredoxin reductase (EC 1.8.1.9)
H2O + Uridine <=> Uracil + beta-D-Ribofuranose (rxn15118; gapfilling)
H2O + 2 H+ + 3-Ureidoisobutyrate => CO2 + NH3 + D-3-Amino-isobutanoate (rxn15489; gapfilling)
H2O + 2 H+ + 3-Ureidoisobutyrate => CO2 + NH3 + L-3-Amino-isobutyrate (rxn15490; gapfilling)
H2O + Ureidoacrylate <=> H+ + Carbamate + Aminoacrylate (rxn16826; conditional)
NADH + (Z)-3-Ureidoacrylate peracid => H2O + NAD + Ureidoacrylate (rxn16827; gapfilling)

These steps belong to the pathway Pyrimidine metabolism.